Equation: 2 3-phenylpyruvate + 2 ATP = polyporic acid + 2 AMP + 2 diphosphate + H(+)
Left side:
- 2 x 3-phenylpyruvate [keto-phenylpyruvate]: CHEBI:18005; formula C9H7O3, charge -1; SMILES O=C([O-])C(=O)Cc1ccccc1
- 2 x ATP [ATP(4−)]: CHEBI:30616; formula C10H12N5O13P3, charge -4; SMILES Nc1ncnc2c1ncn2[C@@H]1O[C@H](COP(=O)([O-])OP(=O)([O-])OP(=O)([O-])[O-])[C@@H](O)[C@H]1O
Right side:
- polyporic acid [polyporic acid anion(1−)]: CHEBI:192516; formula C18H11O4, charge -1; SMILES O=C1C(O)=C(c2ccccc2)C(=O)C([O-])=C1c1ccccc1
- H(+) [hydron]: CHEBI:15378; formula H, charge 1; SMILES [H+]
- 2 x AMP [adenosine 5'-monophosphate(2−)]: CHEBI:456215; formula C10H12N5O7P, charge -2; SMILES Nc1ncnc2c1ncn2[C@@H]1O[C@H](COP(=O)([O-])[O-])[C@@H](O)[C@H]1O
- 2 x diphosphate [diphosphate(3−)]: CHEBI:33019; formula HO7P2, charge -3; SMILES O=P([O-])([O-])OP(=O)([O-])O
Reaction SMILES (left to right): O=C([O-])C(=O)CC1=CC=CC=C1.O=C([O-])C(=O)CC1=CC=CC=C1.NC1=NC=NC2=C1N=CN2[C@@H]1O[C@H](COP(=O)([O-])OP(=O)([O-])OP(=O)([O-])[O-])[C@@H](O)[C@H]1O.NC1=NC=NC2=C1N=CN2[C@@H]1O[C@H](COP(=O)([O-])OP(=O)([O-])OP(=O)([O-])[O-])[C@@H](O)[C@H]1O>>O=C1C(O)=C(C2=CC=CC=C2)C(=O)C([O-])=C1C1=CC=CC=C1.NC1=NC=NC2=C1N=CN2[C@@H]1O[C@H](COP(=O)([O-])[O-])[C@@H](O)[C@H]1O.NC1=NC=NC2=C1N=CN2[C@@H]1O[C@H](COP(=O)([O-])[O-])[C@@H](O)[C@H]1O.O=P([O-])([O-])OP(=O)([O-])O.O=P([O-])([O-])OP(=O)([O-])O.[H+]
Status: approved, chemically balanced.

Enzymes curated in Swiss-Prot (1 proteins, 1 organisms):
- Ascocoryne sarcoides (Purple jellydisc fungus) (Bulgaria sarcoides): acyN (P9WES4; physiological direction left-to-right; experimental; PMID:35477441)

Literature: PMID:35477441

Enzyme classification: EC 6.4.1.11, polyporic acid synthase
Cross-references: MetaCyc RXN-25079; KEGG R13509
Rhea entry RHEA:72883.
